Reaction: H2O + Inositol 2,4,5-trisphosphate <-> Phosphate + Inositol 2,4-bisphosphate (SABIO-RK)

Schizosaccharomyces pombe: phosphoinositide 5-phosphatase (EC 3.1.3.36), syj1 (O43001). Source: Comparative mechanistic and substrate specificity study of inositol polyphosphate 5-phosphatase Schizosaccharomyces pombe Synaptojanin and SHIP2 (PMID 15316017).
  - Inositol 2,4,5-trisphosphate + H2O => Phosphate + Inositol 2,4-bisphosphate; cofactor Mg2+; recombinant; pH 7.4, 30 °C; concentration(Mg2+) 0.001 M, kcat 41.2 ± 1.5 s^-1, Km(Inositol 2,4,5-trisphosphate) 1.09e-05 ± 1.2e-06 M, kcat/Km(Inositol 2,4,5-trisphosphate) 3.77e+06 ± 2e+04 M^-1 s^-1